OAZ1-ODC1 complex
Homo sapiens, CORUM

The OAZ1-ODC1 complex blocks the assembly of the functional ornithine decarboxylase homodimer to inhibit polyamine production (PMID: 26305948). Moreover, binding of OAZ1 to ODC1 enhances proteolytic degradation of ODC1 by the 26S proteasome (PMID: 1334232; PMID: 26443277).

Synonyms: AZ1-ODC complex
Functions: ornithine decarboxylase inhibitor activity; regulation of polyamine biosynthetic process; positive regulation of protein catabolic process; negative regulation of ornithine catabolic process
Cell line: in vitro
Purification: x-ray crystallography
Reference: PMID 26305948

Subunits (2):
- OAZ1 (ornithine decarboxylase antizyme 1): Ornithine decarboxylase antizyme 1
- ODC1 (ornithine decarboxylase 1): Ornithine decarboxylase
